# KIF14
Type: protein
Organism: Homo sapiens
Identifier: Q15058
Protein name: Kinesin-like protein KIF14

Curated causal relations that act on it:
- CIT (Citron Rho-interacting kinase) up-regulates the activity of KIF14 by binding.
  Evidence (PMID 16431929; Homo sapiens, HEL cell): We find that KIF14 targets to the central spindle via its interaction with PRC1 and has an essential function in cytokinesis. In KIF14-depleted cells, citron kinase but not other components of the central spindle and cleavage furrow fail to localize. Furthermore, the localization of KIF14 and citron kinase to the central spindle and midbody is codependent, and they form a complex depending on the activation state of citron kinase.
- PRC1 (Protein regulator of cytokinesis 1) up-regulates the activity of KIF14 by binding.
  Evidence (PMID 16431929; Homo sapiens): KIF14 interacts with PRC1 and citron kinase. We find that KIF14 targets to the central spindle via its interaction with PRC1 and has an essential function in cytokinesis. I
- NEK7 (Serine/threonine-protein kinase Nek7) up-regulates the activity of KIF14 by phosphorylation at Ser1217 (PIKNLHSsHSSGLMD), Ser1220 (NLHSSHSsGLMDKSS), Ser607 (NLIDLAGsERCSTAH), Ser1219 (KNLHSSHsSGLMDKS), Ser56 (NDDPLLRsAGKVRDI).
  Evidence (PMID 28630147; Homo sapiens, HEL cell): Nek7 direct phosphorylation is required for the anaphase localization of Kif14. we generated an EGFP-Kif14-5A construct in which Ser56, Ser607, Ser1217, Ser1219, and Ser1220 were all mutated to Ala. When transfected into HeLa cells, EGFP-Kif14-5A was expressed to similar levels as WT Kif14 (Fig. S3 C), but its localization to the central spindle in anaphase cells was completely abolished (Fig. 6 C).